hrh3 (ZFIN:ZDB-GENE-040724-204)
GO-CAM causal activity model. Organism: Danio rerio.

Annotated activities:
- hrh3 has histamine receptor activity [PMID 17266939]